RHEA:36443: dihydrochanoclavine-I aldehyde = 6,8-dimethyl-6,7-didehydroergoline + H2O

Left side:
- dihydrochanoclavine-I aldehyde [dihydrochanoclavine-I aldehyde(1+)]: CHEBI:65032; formula C16H21N2O, charge 1; SMILES C[NH2+][C@@H]1Cc2c[nH]c3cccc(c23)[C@H]1CC(C)C=O
Right side:
- 6,8-dimethyl-6,7-didehydroergoline [6,8-dimethyl-6,7-didehydroergolin-6-ium]: CHEBI:65034; formula C16H19N2, charge 1; SMILES CC1C=[N+](C)[C@@H]2Cc3c[nH]c4cccc(c34)[C@H]2C1
- H2O [water]: CHEBI:15377; formula H2O, charge 0; SMILES O
Reaction SMILES (left to right): C[NH2+][C@@H]1C/C2=C/NC3=C2C(=CC=C3)[C@H]1CC(C)C=O>>[H][C@@]12C/C3=C/NC4=C3C(=CC=C4)[C@@]1([H])CC(C)C=[N+]2C.[H]O[H]
Status: approved, chemically balanced.

Literature: PMID:20102147, PMID:20526482, PMID:20435769
